Reaction: Arg-Pro-Arg-Thr-Ser-Ser-phosphate-Val + ADP = Arg-Pro-Arg-Thr-Ser-Ser-Val + ATP
Not balanced or not checked.
Compounds:
- Arg-Pro-Arg-Thr-Ser-Ser-phosphate-Val (MNXM167117; sabiorkM:29287)
- ADP (MNXM40333; chebi:456216), C10H12N5O10P2, charge -3, SMILES NC1=NC=NC2=C1N=CN2[C@@H]1O[C@H](COP(=O)([O-])OP(=O)([O-])[O-])[C@@H](O)[C@H]1O
- Arg-Pro-Arg-Thr-Ser-Ser-Val (MNXM167118; sabiorkM:29288)
- ATP (MNXM3; chebi:30616), C10H12N5O13P3, charge -4, SMILES NC1=NC=NC2=C1N=CN2[C@@H]1O[C@H](COP(=O)([O-])OP(=O)([O-])OP(=O)([O-])[O-])[C@@H](O)[C@H]1O

The same reaction in each source database:
- SABIO-RK: ATP + Arg-Pro-Arg-Thr-Ser-Ser-Val = ADP + Arg-Pro-Arg-Thr-Ser-Ser-phosphate-Val

Names: non-specific serine/threonine protein kinase
EC numbers: 2.7.11.1 (non-specific serine/threonine protein kinase)
Source identifiers: SABIO-RK 13737
MetaNetX MNXR132288
